Scheme of TRAF2-interacting TNFR-induced activation of the classical NFKB pathway
Receptor Oligomerization and Its Relevance for Signaling by Receptors of the Tumor Necrosis Factor Receptor Superfamily. Kirstin Kucka, et al. Front Cell Dev Biol. 2020;8:615141. PMC7905041, FIGURE 3

Scheme of TRAF2-interacting TNFR-induced activation of the classical NFκB pathway. For details, see text.

Possible Homo sapiens genes, matched automatically to the figure's text: TRAF2, NFKB1, NFKB2, REL, RELA, RELB
